# citT regulon

Organism: Bacillus subtilis subsp. subtilis str. 168
Source: Abasy Atlas

Activated targets (2):
- yflN (BSU07620), hypothetical protein: weak evidence
- citM (BSU07610), Mg(2+)/citrate complex secondary transporter: weak evidence

Regulator gene: BSU07590, two-component response regulator
